Organism: Mus musculus

Ligands in cell-cell communication lists:
Il4 (Interleukin-4): listed by LIANA mouse consensus

Receptor: Il2rg+Il4ra